# PLA2G1B
Organism: Homo sapiens
Protein name: Phospholipase A2

Receptors in cell-cell communication lists:
- PLA2R1 (Secretory phospholipase A2 receptor): listed by ConnectomeDB2025; inferred from the human pair; PMID 10922494